A KEGG ortholog group

Reactions catalysed
- trans,trans-Farnesyl diphosphate + n Isopentenyl diphosphate <=> ditrans,polycis-Polyprenyl diphosphate + n Diphosphate (R05556)

Pathways
- Terpenoid backbone biosynthesis (map00900)
- Biosynthesis of secondary metabolites (map01110)

Diseases
- Congenital disorders of glycosylation type I (H00118)
- Autosomal dominant intellectual developmental disorder (H00773)

Functional classification
- Enzymes > 2. Transferases > 2.5  Transferring alkyl or aryl groups, other than methyl groups > 2.5.1  Transferring alkyl or aryl groups, other than methyl groups (only sub-subclass identified to date) > 2.5.1.87  ditrans,polycis-polyprenyl diphosphate synthase [(2E,6E)-farnesyl diphosphate specific]

The ortholog described above: dehydrodolichyl diphosphate syntase complex subunit NUS1
KEGG ortholog K19177
Symbol: NUS1
EC: 2.5.1.87

Genes in model organisms
- Homo sapiens (human): NUS1
- Mus musculus (house mouse): Nus1
- Drosophila melanogaster (fruit fly): Tango14
- Saccharomyces cerevisiae (budding yeast): NUS1
- Rattus norvegicus (rat): Nus1
- Danio rerio (zebrafish): nus1
- Schizosaccharomyces pombe (fission yeast): nus1

Cross-references
- COG: COG0020
- GO: 0045547

References
- Park EJ et al. Mutation of Nogo-B receptor, a subunit of cis-prenyltransferase, causes a congenital disorder of glycosylation. Cell Metab 20:448-57 (2014) doi:10.1016/j.cmet.2014.06.016
